# Cardiolipin synthase (CRD1, YDL142C, UniProt Q07560); also called CLS (part 11 of 13)

Organism: Saccharomyces cerevisiae S288C

## Metabolites
CL(14:1(11Z)/18:1(9Z)/20:1(11Z)/20:1(13Z)); CL(14:1(11Z)/18:1(9Z)/20:1(13Z)/20:1(11Z)); CL(14:1(11Z)/18:1(9Z)/20:1(13Z)/20:1(13Z)); CL(14:1(11Z)/20:0/14:1(11Z)/20:0); CL(14:1(11Z)/20:0/14:1(9Z)/20:0); CL(14:1(11Z)/20:1(11Z)/14:1(11Z)/20:1(11Z)); CL(14:1(11Z)/20:1(11Z)/14:1(11Z)/20:1(13Z)); CL(14:1(11Z)/20:1(11Z)/14:1(9Z)/20:1(11Z)); CL(14:1(11Z)/20:1(11Z)/14:1(9Z)/20:1(13Z)); CL(14:1(11Z)/20:1(13Z)/14:1(11Z)/20:1(11Z)); CL(14:1(11Z)/20:1(13Z)/14:1(11Z)/20:1(13Z)); CL(14:1(11Z)/20:1(13Z)/14:1(9Z)/20:1(11Z)); CL(14:1(11Z)/20:1(13Z)/14:1(9Z)/20:1(13Z)); CL(14:1(11Z)/22:0/14:1(11Z)/22:0); CL(14:1(11Z)/22:0/14:1(9Z)/22:0); CL(14:1(11Z)/22:1(11Z)/14:1(11Z)/22:1(11Z)); CL(14:1(11Z)/22:1(11Z)/14:1(11Z)/22:1(9Z)); CL(14:1(11Z)/22:1(11Z)/14:1(9Z)/22:1(11Z)); CL(14:1(11Z)/22:1(11Z)/14:1(9Z)/22:1(9Z)); CL(14:1(11Z)/22:1(9Z)/14:1(11Z)/22:1(11Z)); CL(14:1(11Z)/22:1(9Z)/14:1(11Z)/22:1(9Z)); CL(14:1(11Z)/22:1(9Z)/14:1(9Z)/22:1(11Z)); CL(14:1(11Z)/22:1(9Z)/14:1(9Z)/22:1(9Z)); CL(14:1(9Z)/14:1(11Z)/14:1(11Z)/18:0); CL(14:1(9Z)/14:1(11Z)/14:1(11Z)/18:1(11Z)); CL(14:1(9Z)/14:1(11Z)/14:1(11Z)/18:1(9Z)); CL(14:1(9Z)/14:1(11Z)/14:1(11Z)/20:0); CL(14:1(9Z)/14:1(11Z)/14:1(11Z)/20:1(11Z)); CL(14:1(9Z)/14:1(11Z)/14:1(11Z)/20:1(13Z)); CL(14:1(9Z)/14:1(11Z)/14:1(11Z)/22:0); CL(14:1(9Z)/14:1(11Z)/14:1(11Z)/22:1(11Z)); CL(14:1(9Z)/14:1(11Z)/14:1(11Z)/22:1(9Z)); CL(14:1(9Z)/14:1(11Z)/14:1(11Z)/24:0); CL(14:1(9Z)/14:1(11Z)/14:1(11Z)/24:1(11Z)); CL(14:1(9Z)/14:1(11Z)/14:1(11Z)/24:1(9Z)); CL(14:1(9Z)/14:1(11Z)/14:1(11Z)/26:0); CL(14:1(9Z)/14:1(11Z)/14:1(11Z)/26:1(11Z)); CL(14:1(9Z)/14:1(11Z)/14:1(11Z)/26:1(9Z)); CL(14:1(9Z)/14:1(11Z)/14:1(11Z)/28:0); CL(14:1(9Z)/14:1(11Z)/14:1(11Z)/28:1(11Z)); CL(14:1(9Z)/14:1(11Z)/14:1(11Z)/28:1(9Z)); CL(14:1(9Z)/14:1(11Z)/14:1(11Z)/30:0); CL(14:1(9Z)/14:1(11Z)/14:1(9Z)/18:0); CL(14:1(9Z)/14:1(11Z)/14:1(9Z)/18:1(11Z)); CL(14:1(9Z)/14:1(11Z)/14:1(9Z)/18:1(9Z)); CL(14:1(9Z)/14:1(11Z)/14:1(9Z)/20:0); CL(14:1(9Z)/14:1(11Z)/14:1(9Z)/20:1(11Z)); CL(14:1(9Z)/14:1(11Z)/14:1(9Z)/20:1(13Z)); CL(14:1(9Z)/14:1(11Z)/14:1(9Z)/22:0); CL(14:1(9Z)/14:1(11Z)/14:1(9Z)/22:1(11Z)); CL(14:1(9Z)/14:1(11Z)/14:1(9Z)/22:1(9Z)); CL(14:1(9Z)/14:1(11Z)/14:1(9Z)/24:0); CL(14:1(9Z)/14:1(11Z)/14:1(9Z)/24:1(11Z)); CL(14:1(9Z)/14:1(11Z)/14:1(9Z)/24:1(9Z)); CL(14:1(9Z)/14:1(11Z)/14:1(9Z)/26:0); CL(14:1(9Z)/14:1(11Z)/14:1(9Z)/26:1(11Z)); CL(14:1(9Z)/14:1(11Z)/14:1(9Z)/26:1(9Z)); CL(14:1(9Z)/14:1(11Z)/14:1(9Z)/28:0); CL(14:1(9Z)/14:1(11Z)/14:1(9Z)/28:1(11Z)); CL(14:1(9Z)/14:1(11Z)/14:1(9Z)/28:1(9Z)); CL(14:1(9Z)/14:1(11Z)/14:1(9Z)/30:0); CL(14:1(9Z)/14:1(11Z)/15:0/23:1(11Z)); CL(14:1(9Z)/14:1(11Z)/15:0/23:1(9Z)); CL(14:1(9Z)/14:1(11Z)/15:0/25:0); CL(14:1(9Z)/14:1(11Z)/15:0/25:1(11Z)); CL(14:1(9Z)/14:1(11Z)/15:0/25:1(9Z)); CL(14:1(9Z)/14:1(11Z)/15:0/27:0); CL(14:1(9Z)/14:1(11Z)/15:0/27:1(11Z)); CL(14:1(9Z)/14:1(11Z)/15:0/27:1(9Z)); CL(14:1(9Z)/14:1(11Z)/15:0/29:0); CL(14:1(9Z)/14:1(11Z)/15:1(11Z)/23:1(11Z)); CL(14:1(9Z)/14:1(11Z)/15:1(11Z)/23:1(9Z)); CL(14:1(9Z)/14:1(11Z)/15:1(11Z)/25:0); CL(14:1(9Z)/14:1(11Z)/15:1(11Z)/25:1(11Z)); CL(14:1(9Z)/14:1(11Z)/15:1(11Z)/25:1(9Z)); CL(14:1(9Z)/14:1(11Z)/15:1(11Z)/27:0); CL(14:1(9Z)/14:1(11Z)/15:1(11Z)/27:1(11Z)); CL(14:1(9Z)/14:1(11Z)/15:1(11Z)/27:1(9Z)); CL(14:1(9Z)/14:1(11Z)/15:1(11Z)/29:0); CL(14:1(9Z)/14:1(11Z)/15:1(9Z)/23:1(11Z)); CL(14:1(9Z)/14:1(11Z)/15:1(9Z)/23:1(9Z)); CL(14:1(9Z)/14:1(11Z)/15:1(9Z)/25:0); CL(14:1(9Z)/14:1(11Z)/15:1(9Z)/25:1(11Z)); CL(14:1(9Z)/14:1(11Z)/15:1(9Z)/25:1(9Z)); CL(14:1(9Z)/14:1(11Z)/15:1(9Z)/27:0); CL(14:1(9Z)/14:1(11Z)/15:1(9Z)/27:1(11Z)); CL(14:1(9Z)/14:1(11Z)/15:1(9Z)/27:1(9Z)); CL(14:1(9Z)/14:1(11Z)/15:1(9Z)/29:0); CL(14:1(9Z)/14:1(11Z)/16:0/16:1(11Z)); CL(14:1(9Z)/14:1(11Z)/16:0/16:1(9Z)); CL(14:1(9Z)/14:1(11Z)/16:0/18:0); CL(14:1(9Z)/14:1(11Z)/16:0/18:1(11Z)); CL(14:1(9Z)/14:1(11Z)/16:0/18:1(9Z)); CL(14:1(9Z)/14:1(11Z)/16:0/20:0); CL(14:1(9Z)/14:1(11Z)/16:0/20:1(11Z)); CL(14:1(9Z)/14:1(11Z)/16:0/20:1(13Z)); CL(14:1(9Z)/14:1(11Z)/16:0/22:0); CL(14:1(9Z)/14:1(11Z)/16:0/22:1(11Z)); CL(14:1(9Z)/14:1(11Z)/16:0/22:1(9Z)); CL(14:1(9Z)/14:1(11Z)/16:0/24:0); CL(14:1(9Z)/14:1(11Z)/16:0/24:1(11Z)); CL(14:1(9Z)/14:1(11Z)/16:0/24:1(9Z)); CL(14:1(9Z)/14:1(11Z)/16:0/26:0); CL(14:1(9Z)/14:1(11Z)/16:0/26:1(11Z)); CL(14:1(9Z)/14:1(11Z)/16:0/26:1(9Z)); CL(14:1(9Z)/14:1(11Z)/16:0/28:0); CL(14:1(9Z)/14:1(11Z)/16:0/28:1(11Z)); CL(14:1(9Z)/14:1(11Z)/16:0/28:1(9Z)); CL(14:1(9Z)/14:1(11Z)/16:1(11Z)/18:0); CL(14:1(9Z)/14:1(11Z)/16:1(11Z)/18:1(11Z)); CL(14:1(9Z)/14:1(11Z)/16:1(11Z)/18:1(9Z)); CL(14:1(9Z)/14:1(11Z)/16:1(11Z)/20:0); CL(14:1(9Z)/14:1(11Z)/16:1(11Z)/20:1(11Z)); CL(14:1(9Z)/14:1(11Z)/16:1(11Z)/20:1(13Z)); CL(14:1(9Z)/14:1(11Z)/16:1(11Z)/22:0); CL(14:1(9Z)/14:1(11Z)/16:1(11Z)/22:1(11Z)); CL(14:1(9Z)/14:1(11Z)/16:1(11Z)/22:1(9Z)); CL(14:1(9Z)/14:1(11Z)/16:1(11Z)/24:0); CL(14:1(9Z)/14:1(11Z)/16:1(11Z)/24:1(11Z)); CL(14:1(9Z)/14:1(11Z)/16:1(11Z)/24:1(9Z)); CL(14:1(9Z)/14:1(11Z)/16:1(11Z)/26:0); CL(14:1(9Z)/14:1(11Z)/16:1(11Z)/26:1(11Z)); CL(14:1(9Z)/14:1(11Z)/16:1(11Z)/26:1(9Z)); CL(14:1(9Z)/14:1(11Z)/16:1(11Z)/28:0); CL(14:1(9Z)/14:1(11Z)/16:1(11Z)/28:1(11Z)); CL(14:1(9Z)/14:1(11Z)/16:1(11Z)/28:1(9Z)); CL(14:1(9Z)/14:1(11Z)/16:1(9Z)/18:0); CL(14:1(9Z)/14:1(11Z)/16:1(9Z)/18:1(11Z)); CL(14:1(9Z)/14:1(11Z)/16:1(9Z)/18:1(9Z)); CL(14:1(9Z)/14:1(11Z)/16:1(9Z)/20:0); CL(14:1(9Z)/14:1(11Z)/16:1(9Z)/20:1(11Z)); CL(14:1(9Z)/14:1(11Z)/16:1(9Z)/20:1(13Z)); CL(14:1(9Z)/14:1(11Z)/16:1(9Z)/22:0); CL(14:1(9Z)/14:1(11Z)/16:1(9Z)/22:1(11Z)); CL(14:1(9Z)/14:1(11Z)/16:1(9Z)/22:1(9Z)); CL(14:1(9Z)/14:1(11Z)/16:1(9Z)/24:0); CL(14:1(9Z)/14:1(11Z)/16:1(9Z)/24:1(11Z)); CL(14:1(9Z)/14:1(11Z)/16:1(9Z)/24:1(9Z)); CL(14:1(9Z)/14:1(11Z)/16:1(9Z)/26:0); CL(14:1(9Z)/14:1(11Z)/16:1(9Z)/26:1(11Z)); CL(14:1(9Z)/14:1(11Z)/16:1(9Z)/26:1(9Z)); CL(14:1(9Z)/14:1(11Z)/16:1(9Z)/28:0); CL(14:1(9Z)/14:1(11Z)/16:1(9Z)/28:1(11Z)); CL(14:1(9Z)/14:1(11Z)/16:1(9Z)/28:1(9Z)); CL(14:1(9Z)/14:1(11Z)/18:0/18:1(11Z)); CL(14:1(9Z)/14:1(11Z)/18:0/18:1(9Z)); CL(14:1(9Z)/14:1(11Z)/18:0/20:0); CL(14:1(9Z)/14:1(11Z)/18:0/20:1(11Z)); CL(14:1(9Z)/14:1(11Z)/18:0/20:1(13Z)); CL(14:1(9Z)/14:1(11Z)/18:0/22:0); CL(14:1(9Z)/14:1(11Z)/18:0/22:1(11Z)); CL(14:1(9Z)/14:1(11Z)/18:0/22:1(9Z)); CL(14:1(9Z)/14:1(11Z)/18:0/24:0); CL(14:1(9Z)/14:1(11Z)/18:0/24:1(11Z)); CL(14:1(9Z)/14:1(11Z)/18:0/24:1(9Z)); CL(14:1(9Z)/14:1(11Z)/18:0/26:0); CL(14:1(9Z)/14:1(11Z)/18:0/26:1(11Z)); CL(14:1(9Z)/14:1(11Z)/18:0/26:1(9Z)); CL(14:1(9Z)/14:1(11Z)/18:1(11Z)/20:0); CL(14:1(9Z)/14:1(11Z)/18:1(11Z)/20:1(11Z)); CL(14:1(9Z)/14:1(11Z)/18:1(11Z)/20:1(13Z)); CL(14:1(9Z)/14:1(11Z)/18:1(11Z)/22:0); CL(14:1(9Z)/14:1(11Z)/18:1(11Z)/22:1(11Z)); CL(14:1(9Z)/14:1(11Z)/18:1(11Z)/22:1(9Z)); CL(14:1(9Z)/14:1(11Z)/18:1(11Z)/24:0); CL(14:1(9Z)/14:1(11Z)/18:1(11Z)/24:1(11Z)); CL(14:1(9Z)/14:1(11Z)/18:1(11Z)/24:1(9Z)); CL(14:1(9Z)/14:1(11Z)/18:1(11Z)/26:0); CL(14:1(9Z)/14:1(11Z)/18:1(11Z)/26:1(11Z)); CL(14:1(9Z)/14:1(11Z)/18:1(11Z)/26:1(9Z)); CL(14:1(9Z)/14:1(11Z)/18:1(9Z)/20:0); CL(14:1(9Z)/14:1(11Z)/18:1(9Z)/20:1(11Z)); CL(14:1(9Z)/14:1(11Z)/18:1(9Z)/20:1(13Z)); CL(14:1(9Z)/14:1(11Z)/18:1(9Z)/22:0); CL(14:1(9Z)/14:1(11Z)/18:1(9Z)/22:1(11Z)); CL(14:1(9Z)/14:1(11Z)/18:1(9Z)/22:1(9Z)); CL(14:1(9Z)/14:1(11Z)/18:1(9Z)/24:0); CL(14:1(9Z)/14:1(11Z)/18:1(9Z)/24:1(11Z)); CL(14:1(9Z)/14:1(11Z)/18:1(9Z)/24:1(9Z)); CL(14:1(9Z)/14:1(11Z)/18:1(9Z)/26:0); CL(14:1(9Z)/14:1(11Z)/18:1(9Z)/26:1(11Z)); CL(14:1(9Z)/14:1(11Z)/18:1(9Z)/26:1(9Z)); CL(14:1(9Z)/14:1(11Z)/20:0/20:1(11Z)); CL(14:1(9Z)/14:1(11Z)/20:0/20:1(13Z)); CL(14:1(9Z)/14:1(11Z)/20:0/22:0); CL(14:1(9Z)/14:1(11Z)/20:0/22:1(11Z)); CL(14:1(9Z)/14:1(11Z)/20:0/22:1(9Z)); CL(14:1(9Z)/14:1(11Z)/20:0/24:0); CL(14:1(9Z)/14:1(11Z)/20:0/24:1(11Z)); CL(14:1(9Z)/14:1(11Z)/20:0/24:1(9Z)); CL(14:1(9Z)/14:1(11Z)/20:1(11Z)/22:0); CL(14:1(9Z)/14:1(11Z)/20:1(11Z)/22:1(11Z)); CL(14:1(9Z)/14:1(11Z)/20:1(11Z)/22:1(9Z)); CL(14:1(9Z)/14:1(11Z)/20:1(11Z)/24:0); CL(14:1(9Z)/14:1(11Z)/20:1(11Z)/24:1(11Z)); CL(14:1(9Z)/14:1(11Z)/20:1(11Z)/24:1(9Z)); CL(14:1(9Z)/14:1(11Z)/20:1(13Z)/22:0); CL(14:1(9Z)/14:1(11Z)/20:1(13Z)/22:1(11Z)); CL(14:1(9Z)/14:1(11Z)/20:1(13Z)/22:1(9Z)); CL(14:1(9Z)/14:1(11Z)/20:1(13Z)/24:0); CL(14:1(9Z)/14:1(11Z)/20:1(13Z)/24:1(11Z)); CL(14:1(9Z)/14:1(11Z)/20:1(13Z)/24:1(9Z)); CL(14:1(9Z)/14:1(11Z)/22:0/22:1(11Z)); CL(14:1(9Z)/14:1(11Z)/22:0/22:1(9Z)); CL(14:1(9Z)/14:1(9Z)/14:1(11Z)/18:0); CL(14:1(9Z)/14:1(9Z)/14:1(11Z)/18:1(11Z)); CL(14:1(9Z)/14:1(9Z)/14:1(11Z)/18:1(9Z)); CL(14:1(9Z)/14:1(9Z)/14:1(11Z)/20:0); CL(14:1(9Z)/14:1(9Z)/14:1(11Z)/20:1(11Z)); CL(14:1(9Z)/14:1(9Z)/14:1(11Z)/20:1(13Z)); CL(14:1(9Z)/14:1(9Z)/14:1(11Z)/22:0); CL(14:1(9Z)/14:1(9Z)/14:1(11Z)/22:1(11Z)); CL(14:1(9Z)/14:1(9Z)/14:1(11Z)/22:1(9Z)); CL(14:1(9Z)/14:1(9Z)/14:1(11Z)/24:0); CL(14:1(9Z)/14:1(9Z)/14:1(11Z)/24:1(11Z)); CL(14:1(9Z)/14:1(9Z)/14:1(11Z)/24:1(9Z)); CL(14:1(9Z)/14:1(9Z)/14:1(11Z)/26:0); CL(14:1(9Z)/14:1(9Z)/14:1(11Z)/26:1(11Z)); CL(14:1(9Z)/14:1(9Z)/14:1(11Z)/26:1(9Z)); CL(14:1(9Z)/14:1(9Z)/14:1(11Z)/28:0); CL(14:1(9Z)/14:1(9Z)/14:1(11Z)/28:1(11Z)); CL(14:1(9Z)/14:1(9Z)/14:1(11Z)/28:1(9Z)); CL(14:1(9Z)/14:1(9Z)/14:1(11Z)/30:0); CL(14:1(9Z)/14:1(9Z)/14:1(9Z)/18:0); CL(14:1(9Z)/14:1(9Z)/14:1(9Z)/18:1(11Z)); CL(14:1(9Z)/14:1(9Z)/14:1(9Z)/18:1(9Z)); CL(14:1(9Z)/14:1(9Z)/14:1(9Z)/20:0); CL(14:1(9Z)/14:1(9Z)/14:1(9Z)/20:1(11Z)); CL(14:1(9Z)/14:1(9Z)/14:1(9Z)/20:1(13Z)); CL(14:1(9Z)/14:1(9Z)/14:1(9Z)/22:0); CL(14:1(9Z)/14:1(9Z)/14:1(9Z)/22:1(11Z)); CL(14:1(9Z)/14:1(9Z)/14:1(9Z)/22:1(9Z)); CL(14:1(9Z)/14:1(9Z)/14:1(9Z)/24:0); CL(14:1(9Z)/14:1(9Z)/14:1(9Z)/24:1(11Z)); CL(14:1(9Z)/14:1(9Z)/14:1(9Z)/24:1(9Z)); CL(14:1(9Z)/14:1(9Z)/14:1(9Z)/26:0); CL(14:1(9Z)/14:1(9Z)/14:1(9Z)/26:1(11Z)); CL(14:1(9Z)/14:1(9Z)/14:1(9Z)/26:1(9Z)); CL(14:1(9Z)/14:1(9Z)/14:1(9Z)/28:0); CL(14:1(9Z)/14:1(9Z)/14:1(9Z)/28:1(11Z)); CL(14:1(9Z)/14:1(9Z)/14:1(9Z)/28:1(9Z)); CL(14:1(9Z)/14:1(9Z)/14:1(9Z)/30:0); CL(14:1(9Z)/14:1(9Z)/15:0/23:1(11Z)); CL(14:1(9Z)/14:1(9Z)/15:0/23:1(9Z)); CL(14:1(9Z)/14:1(9Z)/15:0/25:0); CL(14:1(9Z)/14:1(9Z)/15:0/25:1(11Z)); CL(14:1(9Z)/14:1(9Z)/15:0/25:1(9Z)); CL(14:1(9Z)/14:1(9Z)/15:0/27:0); CL(14:1(9Z)/14:1(9Z)/15:0/27:1(11Z)); CL(14:1(9Z)/14:1(9Z)/15:0/27:1(9Z)); CL(14:1(9Z)/14:1(9Z)/15:0/29:0); CL(14:1(9Z)/14:1(9Z)/15:1(11Z)/23:1(11Z)); CL(14:1(9Z)/14:1(9Z)/15:1(11Z)/23:1(9Z)); CL(14:1(9Z)/14:1(9Z)/15:1(11Z)/25:0); CL(14:1(9Z)/14:1(9Z)/15:1(11Z)/25:1(11Z)); CL(14:1(9Z)/14:1(9Z)/15:1(11Z)/25:1(9Z)); CL(14:1(9Z)/14:1(9Z)/15:1(11Z)/27:0); CL(14:1(9Z)/14:1(9Z)/15:1(11Z)/27:1(11Z)); CL(14:1(9Z)/14:1(9Z)/15:1(11Z)/27:1(9Z)); CL(14:1(9Z)/14:1(9Z)/15:1(11Z)/29:0); CL(14:1(9Z)/14:1(9Z)/15:1(9Z)/23:1(11Z)); CL(14:1(9Z)/14:1(9Z)/15:1(9Z)/23:1(9Z)); CL(14:1(9Z)/14:1(9Z)/15:1(9Z)/25:0); CL(14:1(9Z)/14:1(9Z)/15:1(9Z)/25:1(11Z)); CL(14:1(9Z)/14:1(9Z)/15:1(9Z)/25:1(9Z)); CL(14:1(9Z)/14:1(9Z)/15:1(9Z)/27:0); CL(14:1(9Z)/14:1(9Z)/15:1(9Z)/27:1(11Z)); CL(14:1(9Z)/14:1(9Z)/15:1(9Z)/27:1(9Z)); CL(14:1(9Z)/14:1(9Z)/15:1(9Z)/29:0); CL(14:1(9Z)/14:1(9Z)/16:0/16:1(11Z)); CL(14:1(9Z)/14:1(9Z)/16:0/16:1(9Z)); CL(14:1(9Z)/14:1(9Z)/16:0/18:0); CL(14:1(9Z)/14:1(9Z)/16:0/18:1(11Z)); CL(14:1(9Z)/14:1(9Z)/16:0/18:1(9Z)); CL(14:1(9Z)/14:1(9Z)/16:0/20:0); CL(14:1(9Z)/14:1(9Z)/16:0/20:1(11Z)); CL(14:1(9Z)/14:1(9Z)/16:0/20:1(13Z)); CL(14:1(9Z)/14:1(9Z)/16:0/22:0); CL(14:1(9Z)/14:1(9Z)/16:0/22:1(11Z)); CL(14:1(9Z)/14:1(9Z)/16:0/22:1(9Z)); CL(14:1(9Z)/14:1(9Z)/16:0/24:0); CL(14:1(9Z)/14:1(9Z)/16:0/24:1(11Z)); CL(14:1(9Z)/14:1(9Z)/16:0/24:1(9Z)); CL(14:1(9Z)/14:1(9Z)/16:0/26:0); CL(14:1(9Z)/14:1(9Z)/16:0/26:1(11Z)); CL(14:1(9Z)/14:1(9Z)/16:0/26:1(9Z)); CL(14:1(9Z)/14:1(9Z)/16:0/28:0); CL(14:1(9Z)/14:1(9Z)/16:0/28:1(11Z)); CL(14:1(9Z)/14:1(9Z)/16:0/28:1(9Z)); CL(14:1(9Z)/14:1(9Z)/16:1(11Z)/18:0); CL(14:1(9Z)/14:1(9Z)/16:1(11Z)/18:1(11Z)); CL(14:1(9Z)/14:1(9Z)/16:1(11Z)/18:1(9Z)); CL(14:1(9Z)/14:1(9Z)/16:1(11Z)/20:0); CL(14:1(9Z)/14:1(9Z)/16:1(11Z)/20:1(11Z)); CL(14:1(9Z)/14:1(9Z)/16:1(11Z)/20:1(13Z)); CL(14:1(9Z)/14:1(9Z)/16:1(11Z)/22:0); CL(14:1(9Z)/14:1(9Z)/16:1(11Z)/22:1(11Z)); CL(14:1(9Z)/14:1(9Z)/16:1(11Z)/22:1(9Z)); CL(14:1(9Z)/14:1(9Z)/16:1(11Z)/24:0); CL(14:1(9Z)/14:1(9Z)/16:1(11Z)/24:1(11Z)); CL(14:1(9Z)/14:1(9Z)/16:1(11Z)/24:1(9Z)); CL(14:1(9Z)/14:1(9Z)/16:1(11Z)/26:0); CL(14:1(9Z)/14:1(9Z)/16:1(11Z)/26:1(11Z)); CL(14:1(9Z)/14:1(9Z)/16:1(11Z)/26:1(9Z)); CL(14:1(9Z)/14:1(9Z)/16:1(11Z)/28:0); CL(14:1(9Z)/14:1(9Z)/16:1(11Z)/28:1(11Z)); CL(14:1(9Z)/14:1(9Z)/16:1(11Z)/28:1(9Z)); CL(14:1(9Z)/14:1(9Z)/16:1(9Z)/18:0); CL(14:1(9Z)/14:1(9Z)/16:1(9Z)/18:1(11Z)); CL(14:1(9Z)/14:1(9Z)/16:1(9Z)/18:1(9Z)); CL(14:1(9Z)/14:1(9Z)/16:1(9Z)/20:0); CL(14:1(9Z)/14:1(9Z)/16:1(9Z)/20:1(11Z)); CL(14:1(9Z)/14:1(9Z)/16:1(9Z)/20:1(13Z)); CL(14:1(9Z)/14:1(9Z)/16:1(9Z)/22:0); CL(14:1(9Z)/14:1(9Z)/16:1(9Z)/22:1(11Z)); CL(14:1(9Z)/14:1(9Z)/16:1(9Z)/22:1(9Z)); CL(14:1(9Z)/14:1(9Z)/16:1(9Z)/24:0); CL(14:1(9Z)/14:1(9Z)/16:1(9Z)/24:1(11Z)); CL(14:1(9Z)/14:1(9Z)/16:1(9Z)/24:1(9Z)); CL(14:1(9Z)/14:1(9Z)/16:1(9Z)/26:0); CL(14:1(9Z)/14:1(9Z)/16:1(9Z)/26:1(11Z)); CL(14:1(9Z)/14:1(9Z)/16:1(9Z)/26:1(9Z)); CL(14:1(9Z)/14:1(9Z)/16:1(9Z)/28:0); CL(14:1(9Z)/14:1(9Z)/16:1(9Z)/28:1(11Z)); CL(14:1(9Z)/14:1(9Z)/16:1(9Z)/28:1(9Z)); CL(14:1(9Z)/14:1(9Z)/18:0/18:1(11Z)); CL(14:1(9Z)/14:1(9Z)/18:0/18:1(9Z)); CL(14:1(9Z)/14:1(9Z)/18:0/20:0); CL(14:1(9Z)/14:1(9Z)/18:0/20:1(11Z)); CL(14:1(9Z)/14:1(9Z)/18:0/20:1(13Z)); CL(14:1(9Z)/14:1(9Z)/18:0/22:0); CL(14:1(9Z)/14:1(9Z)/18:0/22:1(11Z)); CL(14:1(9Z)/14:1(9Z)/18:0/22:1(9Z)); CL(14:1(9Z)/14:1(9Z)/18:0/24:0); CL(14:1(9Z)/14:1(9Z)/18:0/24:1(11Z)); CL(14:1(9Z)/14:1(9Z)/18:0/24:1(9Z)); CL(14:1(9Z)/14:1(9Z)/18:0/26:0); CL(14:1(9Z)/14:1(9Z)/18:0/26:1(11Z)); CL(14:1(9Z)/14:1(9Z)/18:0/26:1(9Z)); CL(14:1(9Z)/14:1(9Z)/18:1(11Z)/20:0); CL(14:1(9Z)/14:1(9Z)/18:1(11Z)/20:1(11Z)); CL(14:1(9Z)/14:1(9Z)/18:1(11Z)/20:1(13Z)); CL(14:1(9Z)/14:1(9Z)/18:1(11Z)/22:0); CL(14:1(9Z)/14:1(9Z)/18:1(11Z)/22:1(11Z)); CL(14:1(9Z)/14:1(9Z)/18:1(11Z)/22:1(9Z)); CL(14:1(9Z)/14:1(9Z)/18:1(11Z)/24:0); CL(14:1(9Z)/14:1(9Z)/18:1(11Z)/24:1(11Z)); CL(14:1(9Z)/14:1(9Z)/18:1(11Z)/24:1(9Z)); CL(14:1(9Z)/14:1(9Z)/18:1(11Z)/26:0); CL(14:1(9Z)/14:1(9Z)/18:1(11Z)/26:1(11Z)); CL(14:1(9Z)/14:1(9Z)/18:1(11Z)/26:1(9Z)); CL(14:1(9Z)/14:1(9Z)/18:1(9Z)/20:0); CL(14:1(9Z)/14:1(9Z)/18:1(9Z)/20:1(11Z)); CL(14:1(9Z)/14:1(9Z)/18:1(9Z)/20:1(13Z)); CL(14:1(9Z)/14:1(9Z)/18:1(9Z)/22:0); CL(14:1(9Z)/14:1(9Z)/18:1(9Z)/22:1(11Z)); CL(14:1(9Z)/14:1(9Z)/18:1(9Z)/22:1(9Z)); CL(14:1(9Z)/14:1(9Z)/18:1(9Z)/24:0); CL(14:1(9Z)/14:1(9Z)/18:1(9Z)/24:1(11Z)); CL(14:1(9Z)/14:1(9Z)/18:1(9Z)/24:1(9Z)); CL(14:1(9Z)/14:1(9Z)/18:1(9Z)/26:0); CL(14:1(9Z)/14:1(9Z)/18:1(9Z)/26:1(11Z)); CL(14:1(9Z)/14:1(9Z)/18:1(9Z)/26:1(9Z)); CL(14:1(9Z)/14:1(9Z)/20:0/20:1(11Z)); CL(14:1(9Z)/14:1(9Z)/20:0/20:1(13Z)); CL(14:1(9Z)/14:1(9Z)/20:0/22:0); CL(14:1(9Z)/14:1(9Z)/20:0/22:1(11Z)); CL(14:1(9Z)/14:1(9Z)/20:0/22:1(9Z)); CL(14:1(9Z)/14:1(9Z)/20:0/24:0); CL(14:1(9Z)/14:1(9Z)/20:0/24:1(11Z)); CL(14:1(9Z)/14:1(9Z)/20:0/24:1(9Z)); CL(14:1(9Z)/14:1(9Z)/20:1(11Z)/22:0); CL(14:1(9Z)/14:1(9Z)/20:1(11Z)/22:1(11Z)); CL(14:1(9Z)/14:1(9Z)/20:1(11Z)/22:1(9Z)); CL(14:1(9Z)/14:1(9Z)/20:1(11Z)/24:0); CL(14:1(9Z)/14:1(9Z)/20:1(11Z)/24:1(11Z)); CL(14:1(9Z)/14:1(9Z)/20:1(11Z)/24:1(9Z)); CL(14:1(9Z)/14:1(9Z)/20:1(13Z)/22:0); CL(14:1(9Z)/14:1(9Z)/20:1(13Z)/22:1(11Z)); CL(14:1(9Z)/14:1(9Z)/20:1(13Z)/22:1(9Z)); CL(14:1(9Z)/14:1(9Z)/20:1(13Z)/24:0); CL(14:1(9Z)/14:1(9Z)/20:1(13Z)/24:1(11Z)); CL(14:1(9Z)/14:1(9Z)/20:1(13Z)/24:1(9Z)); CL(14:1(9Z)/14:1(9Z)/22:0/22:1(11Z)); CL(14:1(9Z)/14:1(9Z)/22:0/22:1(9Z)); CL(14:1(9Z)/15:0/15:0/16:0); CL(14:1(9Z)/15:0/15:0/16:1(11Z)); CL(14:1(9Z)/15:0/15:0/16:1(9Z)); CL(14:1(9Z)/15:0/15:0/18:0); CL(14:1(9Z)/15:0/15:0/18:1(11Z)); CL(14:1(9Z)/15:0/15:0/18:1(9Z)); CL(14:1(9Z)/15:0/15:0/20:0); CL(14:1(9Z)/15:0/15:0/20:1(11Z)); CL(14:1(9Z)/15:0/15:0/20:1(13Z)); CL(14:1(9Z)/15:0/15:0/22:0); CL(14:1(9Z)/15:0/15:0/22:1(11Z)); CL(14:1(9Z)/15:0/15:0/22:1(9Z)); CL(14:1(9Z)/15:0/15:0/24:0); CL(14:1(9Z)/15:0/15:0/24:1(11Z)); CL(14:1(9Z)/15:0/15:0/24:1(9Z)); CL(14:1(9Z)/15:0/15:0/26:0); CL(14:1(9Z)/15:0/15:0/26:1(11Z)); CL(14:1(9Z)/15:0/15:0/26:1(9Z)); CL(14:1(9Z)/15:0/15:0/28:0); CL(14:1(9Z)/15:0/15:0/28:1(11Z)); CL(14:1(9Z)/15:0/15:0/28:1(9Z)); CL(14:1(9Z)/15:0/15:1(11Z)/16:0); CL(14:1(9Z)/15:0/15:1(11Z)/16:1(11Z)); CL(14:1(9Z)/15:0/15:1(11Z)/16:1(9Z)); CL(14:1(9Z)/15:0/15:1(11Z)/18:0); CL(14:1(9Z)/15:0/15:1(11Z)/18:1(11Z)); CL(14:1(9Z)/15:0/15:1(11Z)/18:1(9Z)); CL(14:1(9Z)/15:0/15:1(11Z)/20:0); CL(14:1(9Z)/15:0/15:1(11Z)/20:1(11Z)); CL(14:1(9Z)/15:0/15:1(11Z)/20:1(13Z)); CL(14:1(9Z)/15:0/15:1(11Z)/22:0); CL(14:1(9Z)/15:0/15:1(11Z)/22:1(11Z)); CL(14:1(9Z)/15:0/15:1(11Z)/22:1(9Z)); CL(14:1(9Z)/15:0/15:1(11Z)/24:0); CL(14:1(9Z)/15:0/15:1(11Z)/24:1(11Z)); CL(14:1(9Z)/15:0/15:1(11Z)/24:1(9Z)); CL(14:1(9Z)/15:0/15:1(11Z)/26:0); CL(14:1(9Z)/15:0/15:1(11Z)/26:1(11Z)); CL(14:1(9Z)/15:0/15:1(11Z)/26:1(9Z)); CL(14:1(9Z)/15:0/15:1(11Z)/28:0); CL(14:1(9Z)/15:0/15:1(11Z)/28:1(11Z)); CL(14:1(9Z)/15:0/15:1(11Z)/28:1(9Z)); CL(14:1(9Z)/15:0/15:1(9Z)/16:0); CL(14:1(9Z)/15:0/15:1(9Z)/16:1(11Z)); CL(14:1(9Z)/15:0/15:1(9Z)/16:1(9Z)); CL(14:1(9Z)/15:0/15:1(9Z)/18:0); CL(14:1(9Z)/15:0/15:1(9Z)/18:1(11Z)); CL(14:1(9Z)/15:0/15:1(9Z)/18:1(9Z)); CL(14:1(9Z)/15:0/15:1(9Z)/20:0); CL(14:1(9Z)/15:0/15:1(9Z)/20:1(11Z)); CL(14:1(9Z)/15:0/15:1(9Z)/20:1(13Z)); CL(14:1(9Z)/15:0/15:1(9Z)/22:0); CL(14:1(9Z)/15:0/15:1(9Z)/22:1(11Z)); CL(14:1(9Z)/15:0/15:1(9Z)/22:1(9Z)); CL(14:1(9Z)/15:0/15:1(9Z)/24:0); CL(14:1(9Z)/15:0/15:1(9Z)/24:1(11Z)); CL(14:1(9Z)/15:0/15:1(9Z)/24:1(9Z)); CL(14:1(9Z)/15:0/15:1(9Z)/26:0); CL(14:1(9Z)/15:0/15:1(9Z)/26:1(11Z)); CL(14:1(9Z)/15:0/15:1(9Z)/26:1(9Z)); CL(14:1(9Z)/15:0/15:1(9Z)/28:0); CL(14:1(9Z)/15:0/15:1(9Z)/28:1(11Z)); CL(14:1(9Z)/15:0/15:1(9Z)/28:1(9Z)); CL(14:1(9Z)/15:0/16:0/23:1(11Z)); CL(14:1(9Z)/15:0/16:0/23:1(9Z)); CL(14:1(9Z)/15:0/16:0/25:0); CL(14:1(9Z)/15:0/16:0/25:1(11Z)); CL(14:1(9Z)/15:0/16:0/25:1(9Z)); CL(14:1(9Z)/15:0/16:0/27:0); CL(14:1(9Z)/15:0/16:0/27:1(11Z)); CL(14:1(9Z)/15:0/16:0/27:1(9Z)); CL(14:1(9Z)/15:0/16:1(11Z)/23:1(11Z)); CL(14:1(9Z)/15:0/16:1(11Z)/23:1(9Z)); CL(14:1(9Z)/15:0/16:1(11Z)/25:0); CL(14:1(9Z)/15:0/16:1(11Z)/25:1(11Z)); CL(14:1(9Z)/15:0/16:1(11Z)/25:1(9Z)); CL(14:1(9Z)/15:0/16:1(11Z)/27:0); CL(14:1(9Z)/15:0/16:1(11Z)/27:1(11Z)); CL(14:1(9Z)/15:0/16:1(11Z)/27:1(9Z)); CL(14:1(9Z)/15:0/16:1(9Z)/23:1(11Z)); CL(14:1(9Z)/15:0/16:1(9Z)/23:1(9Z)); CL(14:1(9Z)/15:0/16:1(9Z)/25:0); CL(14:1(9Z)/15:0/16:1(9Z)/25:1(11Z)); CL(14:1(9Z)/15:0/16:1(9Z)/25:1(9Z)); CL(14:1(9Z)/15:0/16:1(9Z)/27:0); CL(14:1(9Z)/15:0/16:1(9Z)/27:1(11Z)); CL(14:1(9Z)/15:0/16:1(9Z)/27:1(9Z)); CL(14:1(9Z)/15:0/18:0/23:1(11Z)); CL(14:1(9Z)/15:0/18:0/23:1(9Z)); CL(14:1(9Z)/15:0/18:0/25:0); CL(14:1(9Z)/15:0/18:0/25:1(11Z)); CL(14:1(9Z)/15:0/18:0/25:1(9Z)); CL(14:1(9Z)/15:0/18:1(11Z)/23:1(11Z)); CL(14:1(9Z)/15:0/18:1(11Z)/23:1(9Z)); CL(14:1(9Z)/15:0/18:1(11Z)/25:0); CL(14:1(9Z)/15:0/18:1(11Z)/25:1(11Z)); CL(14:1(9Z)/15:0/18:1(11Z)/25:1(9Z)); CL(14:1(9Z)/15:0/18:1(9Z)/23:1(11Z)); CL(14:1(9Z)/15:0/18:1(9Z)/23:1(9Z)); CL(14:1(9Z)/15:0/18:1(9Z)/25:0); CL(14:1(9Z)/15:0/18:1(9Z)/25:1(11Z)); CL(14:1(9Z)/15:0/18:1(9Z)/25:1(9Z)); CL(14:1(9Z)/15:0/20:0/23:1(11Z)); CL(14:1(9Z)/15:0/20:0/23:1(9Z)); CL(14:1(9Z)/15:0/20:1(11Z)/23:1(11Z)); CL(14:1(9Z)/15:0/20:1(11Z)/23:1(9Z)); CL(14:1(9Z)/15:0/20:1(13Z)/23:1(11Z)); CL(14:1(9Z)/15:0/20:1(13Z)/23:1(9Z)); CL(14:1(9Z)/15:1(11Z)/15:1(11Z)/16:0); CL(14:1(9Z)/15:1(11Z)/15:1(11Z)/16:1(11Z)); CL(14:1(9Z)/15:1(11Z)/15:1(11Z)/16:1(9Z)); CL(14:1(9Z)/15:1(11Z)/15:1(11Z)/18:0); CL(14:1(9Z)/15:1(11Z)/15:1(11Z)/18:1(11Z)); CL(14:1(9Z)/15:1(11Z)/15:1(11Z)/18:1(9Z)); CL(14:1(9Z)/15:1(11Z)/15:1(11Z)/20:0); CL(14:1(9Z)/15:1(11Z)/15:1(11Z)/20:1(11Z)); CL(14:1(9Z)/15:1(11Z)/15:1(11Z)/20:1(13Z)); CL(14:1(9Z)/15:1(11Z)/15:1(11Z)/22:0); CL(14:1(9Z)/15:1(11Z)/15:1(11Z)/22:1(11Z)); CL(14:1(9Z)/15:1(11Z)/15:1(11Z)/22:1(9Z)); CL(14:1(9Z)/15:1(11Z)/15:1(11Z)/24:0); CL(14:1(9Z)/15:1(11Z)/15:1(11Z)/24:1(11Z)); CL(14:1(9Z)/15:1(11Z)/15:1(11Z)/24:1(9Z)); CL(14:1(9Z)/15:1(11Z)/15:1(11Z)/26:0); CL(14:1(9Z)/15:1(11Z)/15:1(11Z)/26:1(11Z)); CL(14:1(9Z)/15:1(11Z)/15:1(11Z)/26:1(9Z)); CL(14:1(9Z)/15:1(11Z)/15:1(11Z)/28:0); CL(14:1(9Z)/15:1(11Z)/15:1(11Z)/28:1(11Z)); CL(14:1(9Z)/15:1(11Z)/15:1(11Z)/28:1(9Z)); CL(14:1(9Z)/15:1(11Z)/15:1(9Z)/16:0); CL(14:1(9Z)/15:1(11Z)/15:1(9Z)/16:1(11Z)); CL(14:1(9Z)/15:1(11Z)/15:1(9Z)/16:1(9Z)); CL(14:1(9Z)/15:1(11Z)/15:1(9Z)/18:0); CL(14:1(9Z)/15:1(11Z)/15:1(9Z)/18:1(11Z)); CL(14:1(9Z)/15:1(11Z)/15:1(9Z)/18:1(9Z)); CL(14:1(9Z)/15:1(11Z)/15:1(9Z)/20:0); CL(14:1(9Z)/15:1(11Z)/15:1(9Z)/20:1(11Z)); CL(14:1(9Z)/15:1(11Z)/15:1(9Z)/20:1(13Z)); CL(14:1(9Z)/15:1(11Z)/15:1(9Z)/22:0); CL(14:1(9Z)/15:1(11Z)/15:1(9Z)/22:1(11Z)); CL(14:1(9Z)/15:1(11Z)/15:1(9Z)/22:1(9Z)); CL(14:1(9Z)/15:1(11Z)/15:1(9Z)/24:0); CL(14:1(9Z)/15:1(11Z)/15:1(9Z)/24:1(11Z)); CL(14:1(9Z)/15:1(11Z)/15:1(9Z)/24:1(9Z)); CL(14:1(9Z)/15:1(11Z)/15:1(9Z)/26:0); CL(14:1(9Z)/15:1(11Z)/15:1(9Z)/26:1(11Z)); CL(14:1(9Z)/15:1(11Z)/15:1(9Z)/26:1(9Z)); CL(14:1(9Z)/15:1(11Z)/15:1(9Z)/28:0); CL(14:1(9Z)/15:1(11Z)/15:1(9Z)/28:1(11Z)); CL(14:1(9Z)/15:1(11Z)/15:1(9Z)/28:1(9Z)); CL(14:1(9Z)/15:1(11Z)/16:0/23:1(11Z)); CL(14:1(9Z)/15:1(11Z)/16:0/23:1(9Z)); CL(14:1(9Z)/15:1(11Z)/16:0/25:0); CL(14:1(9Z)/15:1(11Z)/16:0/25:1(11Z)); CL(14:1(9Z)/15:1(11Z)/16:0/25:1(9Z)); CL(14:1(9Z)/15:1(11Z)/16:0/27:0); CL(14:1(9Z)/15:1(11Z)/16:0/27:1(11Z)); CL(14:1(9Z)/15:1(11Z)/16:0/27:1(9Z)); CL(14:1(9Z)/15:1(11Z)/16:1(11Z)/23:1(11Z)); CL(14:1(9Z)/15:1(11Z)/16:1(11Z)/23:1(9Z)); CL(14:1(9Z)/15:1(11Z)/16:1(11Z)/25:0); CL(14:1(9Z)/15:1(11Z)/16:1(11Z)/25:1(11Z)); CL(14:1(9Z)/15:1(11Z)/16:1(11Z)/25:1(9Z)); CL(14:1(9Z)/15:1(11Z)/16:1(11Z)/27:0); CL(14:1(9Z)/15:1(11Z)/16:1(11Z)/27:1(11Z)); CL(14:1(9Z)/15:1(11Z)/16:1(11Z)/27:1(9Z)); CL(14:1(9Z)/15:1(11Z)/16:1(9Z)/23:1(11Z)); CL(14:1(9Z)/15:1(11Z)/16:1(9Z)/23:1(9Z)); CL(14:1(9Z)/15:1(11Z)/16:1(9Z)/25:0); CL(14:1(9Z)/15:1(11Z)/16:1(9Z)/25:1(11Z)); CL(14:1(9Z)/15:1(11Z)/16:1(9Z)/25:1(9Z)); CL(14:1(9Z)/15:1(11Z)/16:1(9Z)/27:0); CL(14:1(9Z)/15:1(11Z)/16:1(9Z)/27:1(11Z)); CL(14:1(9Z)/15:1(11Z)/16:1(9Z)/27:1(9Z)); CL(14:1(9Z)/15:1(11Z)/18:0/23:1(11Z)); CL(14:1(9Z)/15:1(11Z)/18:0/23:1(9Z)); CL(14:1(9Z)/15:1(11Z)/18:0/25:0); CL(14:1(9Z)/15:1(11Z)/18:0/25:1(11Z)); CL(14:1(9Z)/15:1(11Z)/18:0/25:1(9Z)); CL(14:1(9Z)/15:1(11Z)/18:1(11Z)/23:1(11Z)); CL(14:1(9Z)/15:1(11Z)/18:1(11Z)/23:1(9Z)); CL(14:1(9Z)/15:1(11Z)/18:1(11Z)/25:0); CL(14:1(9Z)/15:1(11Z)/18:1(11Z)/25:1(11Z)); CL(14:1(9Z)/15:1(11Z)/18:1(11Z)/25:1(9Z)); CL(14:1(9Z)/15:1(11Z)/18:1(9Z)/23:1(11Z)); CL(14:1(9Z)/15:1(11Z)/18:1(9Z)/23:1(9Z)); CL(14:1(9Z)/15:1(11Z)/18:1(9Z)/25:0); CL(14:1(9Z)/15:1(11Z)/18:1(9Z)/25:1(11Z)); CL(14:1(9Z)/15:1(11Z)/18:1(9Z)/25:1(9Z)); CL(14:1(9Z)/15:1(11Z)/20:0/23:1(11Z)); CL(14:1(9Z)/15:1(11Z)/20:0/23:1(9Z)); CL(14:1(9Z)/15:1(11Z)/20:1(11Z)/23:1(11Z)); CL(14:1(9Z)/15:1(11Z)/20:1(11Z)/23:1(9Z)); CL(14:1(9Z)/15:1(11Z)/20:1(13Z)/23:1(11Z)); CL(14:1(9Z)/15:1(11Z)/20:1(13Z)/23:1(9Z)); CL(14:1(9Z)/15:1(9Z)/15:1(11Z)/16:0); CL(14:1(9Z)/15:1(9Z)/15:1(11Z)/16:1(11Z)); CL(14:1(9Z)/15:1(9Z)/15:1(11Z)/16:1(9Z)); CL(14:1(9Z)/15:1(9Z)/15:1(11Z)/18:0); CL(14:1(9Z)/15:1(9Z)/15:1(11Z)/18:1(11Z)); CL(14:1(9Z)/15:1(9Z)/15:1(11Z)/18:1(9Z)); CL(14:1(9Z)/15:1(9Z)/15:1(11Z)/20:0); CL(14:1(9Z)/15:1(9Z)/15:1(11Z)/20:1(11Z)); CL(14:1(9Z)/15:1(9Z)/15:1(11Z)/20:1(13Z)); CL(14:1(9Z)/15:1(9Z)/15:1(11Z)/22:0); CL(14:1(9Z)/15:1(9Z)/15:1(11Z)/22:1(11Z)); CL(14:1(9Z)/15:1(9Z)/15:1(11Z)/22:1(9Z)); CL(14:1(9Z)/15:1(9Z)/15:1(11Z)/24:0); CL(14:1(9Z)/15:1(9Z)/15:1(11Z)/24:1(11Z)); CL(14:1(9Z)/15:1(9Z)/15:1(11Z)/24:1(9Z)); CL(14:1(9Z)/15:1(9Z)/15:1(11Z)/26:0); CL(14:1(9Z)/15:1(9Z)/15:1(11Z)/26:1(11Z)); CL(14:1(9Z)/15:1(9Z)/15:1(11Z)/26:1(9Z)); CL(14:1(9Z)/15:1(9Z)/15:1(11Z)/28:0); CL(14:1(9Z)/15:1(9Z)/15:1(11Z)/28:1(11Z))